ModelSEED biochemistry: EC 5.3.4

4 reactions.

rxn18983 | protein disulfide-isomerase | Proteins-with-incorrect-disulfides <=> Proteins-with-correct-disulfides | EC 5.3.4.1; MetaCyc 5.3.4.1-RXN; also called Protein disulfide isomerase; S-S rearrangase; not balanced as written (CPDFORMERROR)
rxn18984 | protein disulfide-isomerase | Proteins-with-incorrect-disulfides <=> Proteins-with-correct-disulfides | EC 5.3.4.1; MetaCyc 5.3.4.1-RXN; also called Protein disulfide isomerase; S-S rearrangase; not balanced as written (CPDFORMERROR); obsolete duplicate of rxn18983, rxn27621, rxn27622
rxn27621 | Protein disulfide isomerase | Proteins-with-incorrect-disulfides <=> Proteins-with-correct-disulfides | EC 5.3.4.1; MetaCyc 5.3.4.1-RXN; also called S-S rearrangase; protein disulfide-isomerase; not balanced as written (CPDFORMERROR); obsolete duplicate of rxn18983, rxn18984, rxn27622
rxn27622 | S-S rearrangase | Proteins-with-incorrect-disulfides <=> Proteins-with-correct-disulfides | EC 5.3.4.1; MetaCyc 5.3.4.1-RXN; also called Protein disulfide isomerase; protein disulfide-isomerase; not balanced as written (CPDFORMERROR); obsolete duplicate of rxn18983, rxn18984, rxn27621